Pathway figure: Evidence of myomiR regulation of the pentose phosphate pathway during mechanical load‐induced hypertrophy
Paper: Evidence of myomiR regulation of the pentose phosphate pathway during mechanical load‐induced hypertrophy. Taylor Valentino, et al. Physiol Rep. 2021 Dec;9(23):e15137. PMC8661100, F3
Automatic matches of the figure's words to Homo sapiens gene names (unchecked): SFXN1, PHGDH, SHMT2, MTHFD2, PSAT1, SHMT1, PSPH, MTHFD1, SLC38A1
Automatic matches of the figure's words to Mus musculus gene names (unchecked): Sfxn1, Phgdh, thf, Shmt2, Mthfd2, Psat1, Shmt1, Psph, Mthfd1, Slc38a1

Caption: Serine and the folate cycle contribute additional NADPH during MOV: Serine may be generated via the serine synthesis pathway or brought into the cell by the sodium‐coupled neutral amino acids transporter (Slc38a1). Serine can then participate in the generation of NADPH though the folate cycle. The mitochondrial compartment of the folate cycle is upregulated during MOV as highlighted by log twofold change (blue: upregulated and black: not differentially expressed) of genes involved in these reactions. N = 2/group (pooled samples). *denotes statistical significance (adjusted p value <0.05) compared to sham (control)
